Abnormality of the cornea
Organism: Homo sapiens
Source: DisGeNet, disease

Members (40):
- ABCA3, ADAMTS18, AGBL1, ALDH18A1, B3GLCT, BEST1, CHRDL1, CHST6, COL8A2, CYP4V2, DCN, GJA1, GJA8, GLS, GSN, HMX1, KERA, KRT12, KRT3, LAMB2, LTBP2, MAF, MED25, OVOL2, PAX6, PIK3R1, PIKFYVE, PITX2, PRDM5, RAB18, RAB3GAP1, RAB3GAP2, SLC16A12, SLC4A11, TACSTD2, TGFBI, UBIAD1, VSX1, ZEB1, ZNF469